C1x-C8x:*-*:C2x+C2y-C8x+C8y; C1y-C1y:*-*:C1y+N1y+O2x-C1y+N5y+O2x; N1y-N5y:*-*:C1y+C2x+C2x-C1y+C8x+C8x
KEGG reaction class RC03214 (atom-type changes at the reaction centre, the different atoms and the matched atoms)

## Substrate-product pairs
* NADP+ / alpha-NADPH
* NAD+ / alpha-NADH

## Reactions
* alpha-NADPH + H+ + Oxygen <=> NADP+ + Hydrogen peroxide (R10636)
* alpha-NADH + H+ + Oxygen <=> NAD+ + Hydrogen peroxide (R10635)
